Curated chemical-gene interactions, Comparative Toxicogenomics Database
Organism: Homo sapiens

Effects on cell and tissue processes:
- the compound inhibits the reaction [diadenosine pyrophosphate results in decreased apoptotic process], in Neutrophils (PMID 25179165)
- the compound inhibits the reaction [diadenosine pyrophosphate results in increased cAMP biosynthetic process], in Neutrophils (PMID 25179165)

Compound: SCH 442416 (MeSH C416650)
